Complex: Vacuolar proton translocating ATPase complex, ATP6V0A1 variant
Organism: Homo sapiens
Complex Portal accession: CPX-2470
Also called: V-ATPase complex
Assembly: Hetero 32-mer

Translocates protons across a lipid bilayer via an ATP-driven rotary mechanism, thus acidifing the lumen of its resident organelle. Membrane-bound ion transporters/proton exchangers use the pH gradient to sequester metal ions to the vacuole and other cellular organelles. The combined action of the V-ATPase and membrane transporters plays a key role in maintaining cellular homoeostasis. The ATP6V0A1 variant localizes to synaptic vesicles in presynaptic neurons and to late endo/lysosomal compartments in non-neuronal tissues.

Properties: The V-ATPase complex can be functionally separated into two subcomplexes: the V1 domain is a 600-650 kDa peripheral complex involved directly in ATP hydrolysis and the integral membrane V0 domain responsible for the translocation of protons across a membrane bilayer. The membrane-embedded V0 domain is assembled in the endoplasmic reticulum and is composed of components a, c, c'', d, e, f, ATP6AP1/Ac45 and ATP6AP2/PRR (ATP6V0A1/ATP6V0A2/ATP6V0A3/ATP6V0A14, ATP6V0C, ATP6V0B, ATP6V0D1/ATP6V0D2, ATP6V0E1/ATP6V0E2, RNASEK, ATP6AP, ATP6AP2). The soluble V1 domain contains subunits A-H (ATP6V1A, ATP6V1B1, ATP6V1B2, ATP6V1C1, ATP6V1C2, ATP6V1D, ATP6V1E1, ATP6V1E2, ATP6V1E3, ATP6V1F, ATP6V1G1, ATP6V1G2, ATP6V1AG3, ATP6V1H) and consists of three catalytic AB heterodimers that form a heterohexamer, three peripheral stalks each consisting of EG heterodimers, one central rotor including subunits D and F, and the regulatory subunits C and H. Sequential ATP hydrolysis by the AB subunits produces conformational changes in the A3B3 hexamer that induce rotation of the central stalk (DFd) and the c-ring. The c, and c'' subunits that form the c-ring have conserved glutamate residues on their outer alpha-helices that are required for proton translocation. For every three ATP hydrolysis events, there is one complete rotation of the central stalk and c-ring.

Gene Ontology: lysosomal lumen acidification (GO:0007042); proton-transporting V-type ATPase complex (GO:0033176); proton-transporting ATPase activity, rotational mechanism (GO:0046961); endosomal lumen acidification (GO:0048388); membrane (GO:0016020); proton transmembrane transport (GO:1902600)

Components:
- ATP6AP2 (Renin receptor, UniProt O75787), 1 copy
- ATP6V0C (V-type proton ATPase 16 kDa proteolipid subunit c, UniProt P27449), 9 copies
- ATP6V1A (V-type proton ATPase catalytic subunit A, UniProt P38606), 3 copies
- ATP6AP1 (V-type proton ATPase subunit S1, UniProt Q15904), 1 copy
- ATP6V1F (V-type proton ATPase subunit F, UniProt Q16864), 1 copy
- RNASEK (Ribonuclease kappa, UniProt Q6P5S7), 1 copy
- ATP6V0A1 (V-type proton ATPase 116 kDa subunit a 1, UniProt Q93050), 1 copy
- ATP6V0B (V-type proton ATPase 21 kDa proteolipid subunit c'', UniProt Q99437), 1 copy
- ATP6V1H (V-type proton ATPase subunit H, UniProt Q9UI12), 1 copy
- ATP6V1D (V-type proton ATPase subunit D, UniProt Q9Y5K8), 1 copy
- one of ATP6V0E1 (V-type proton ATPase subunit e 1, UniProt O15342), ATP6V0E2 (V-type proton ATPase subunit e 2, UniProt Q8NHE4), 1 copy
- one of ATP6V1G2 (V-type proton ATPase subunit G 2, UniProt O95670), ATP6V1G3 (V-type proton ATPase subunit G 3, UniProt Q96LB4), ATP6V1G1 (V-type proton ATPase subunit G 1, UniProt O75348), 3 copies
- one of ATP6V1B1 (V-type proton ATPase subunit B, kidney isoform, UniProt P15313), ATP6V1B2 (V-type proton ATPase subunit B, brain isoform, UniProt P21281), 3 copies
- one of ATP6V1C1 (V-type proton ATPase subunit C 1, UniProt P21283), ATP6V1C2 (V-type proton ATPase subunit C 2, UniProt Q8NEY4), 1 copy
- one of ATP6V0D2 (V-type proton ATPase subunit d 2, UniProt Q8N8Y2), ATP6V0D1 (V-type proton ATPase subunit d 1, UniProt P61421), 1 copy
- one of ATP6V1E2 (V-type proton ATPase subunit E 2, UniProt Q96A05), ATP6V1E1 (V-type proton ATPase subunit E 1, UniProt P36543), 3 copies

Disease: Autosomal recessive cutis laxa, type 2 (ARCL2) [MONDO:0019573]: appears to cover a spectrum of connective tissue disorders characterized by the association of wrinkled, redundant and sagging inelastic skin with growth and developmental delay, and skeletal anomalies. The spectrum ranges from patients with classic ARCL2 (ARCL, DebrC) type) to patients with a milder form of the disease, wrinkled skin syndrome (WSS).; Early infantile epileptic encephalopathy (EIEE) (Ohtahara syndrome) [Early infantile epileptic encephalopathy]: one of the most severe forms of age-related epileptic encephalopathies, characterized by the onset of tonic spasms within the first 3 months of life that can be generalized or lateralized, independent of the sleep cycle and that can occur hundreds of times per day, leading to psychomotor impairment and death.; Immunodeficiency 47 [immunodeficiency 47]: any primary immunodeficiency disease in which the cause of the disease is a mutation in the ATP6AP1 gene.
EC: 7.1.2.2
Rhea reactions: RHEA:57720
Reactome: R-HSA-1222549
PDB structures: 6WLW
EMDB maps: EMD-21844
hu.MAP: huMAP3_04131.1
Evidence: biological system reconstruction evidence based on inference from background scientific knowledge used in manual assertion (ECO:0005547)
References: PMID 32001091, PMID 33065002